1-Butanol
Rodentia, Comparative Toxicogenomics Database, MeSH D020001

Interactions in context:
- 1-Butanol inhibits the reaction [Thapsigargin results in increased localization of PRKCA protein] (PMID 15843515)
- 1-Butanol inhibits the reaction [Thapsigargin results in increased localization of PRKCB protein] (PMID 15843515)
- 1-Butanol inhibits the reaction [Thapsigargin results in increased localization of PRKCD protein] (PMID 15843515)
- 1-Butanol inhibits the reaction [Thapsigargin results in increased localization of PRKCQ protein] (PMID 15843515)
